MNXR146171: Purine-nucleoside phosphorylase (Deoxyadenosine)

Reaction: 2-deoxy-alpha-D-ribose 1-phosphate (MNXM1108138) + adenine (MNXM168) = 2'-deoxyadenosine (MNXM625) + phosphate (MNXM9)
Mass and charge balanced.
EC numbers: 2.4.2.1 (purine-nucleoside phosphorylase)

The same reaction in each source database:
- BiGG PUNP2 (Purine-nucleoside phosphorylase (Deoxyadenosine)): 2-Deoxy-D-ribose 1-phosphate + Adenine = Deoxyadenosine + Phosphate
- BiGG PUNP2_1 (Purine-nucleoside phosphorylase (Deoxyadenosine)): 2-Deoxy-D-ribose 1-phosphate + Adenine = Deoxyadenosine + H+ + Phosphate
- KEGG R02557 (deoxyadenosine:orthophosphate ribosyltransferase): Deoxyadenosine + Orthophosphate <=> Adenine + 2-Deoxy-D-ribose 1-phosphate
- MetaCyc DEOXYADENPHOSPHOR-RXN: 2'-deoxyadenosine + phosphate <=> adenine + 2-deoxy-alpha-D-ribose 1-phosphate
- Rhea 27742: 2'-deoxyadenosine + phosphate = 2-deoxy-alpha-D-ribose 1-phosphate + adenine
- SABIO-RK 342: Phosphate + Deoxyadenosine = Adenine + 2-Deoxy-D-ribose 1-phosphate
- ModelSEED rxn01859 (Deoxyadenosine:orthophosphate ribosyltransferase; R02557; purine-nucleoside phosphorylase (Deoxyadenosine); purine-nucleosidephosphorylase-Deoxyadenosine): Phosphate + Deoxyadenosine = Adenine + deoxyribose-1-phosphate
- ModelSEED rxn19453 (DEOXYADENPHOSPHOR-RXN.c): Phosphate + Deoxyadenosine = Adenine + DEOXY-RIBOSE-1P
- VMH PUNP2: hydrogenphosphate + 2-deoxyadenosine => 2-Deoxy-D-ribose 1-phosphate + Adenine
